MNXR152568: glycosylceramidase

Reaction: D-glucose + H(+) + quercetin = quercetin 3-O-beta-D-glucofuranoside + H2O
Mass and charge balanced.
Compounds:
- D-glucose (MNXM1364061; chebi:4167), C6H12O6, charge 0, SMILES OC[C@H]1OC(O)[C@H](O)[C@@H](O)[C@@H]1O
- H(+) (MNXM1; mnx:PROTON), H, charge 1, SMILES [H+]
- quercetin (MNXM620; chebi:57694), C15H9O7, charge -1, SMILES O=C1C(O)=C(C2=CC(O)=C(O)C=C2)OC2=C1C(O)=CC([O-])=C2
- quercetin 3-O-beta-D-glucofuranoside (MNXM731495; chebi:28299), C21H20O12, charge 0, SMILES O=C1C(O[C@@H]2O[C@H]([C@H](O)CO)[C@H](O)[C@H]2O)=C(C2=CC(O)=C(O)C=C2)OC2=C1C(O)=CC(O)=C2
- H2O (WATER; mnx:WATER), H2O, charge 0, SMILES [H]O[H]
EC numbers: 3.2.1.62 (glycosylceramidase)

The same reaction in each source database:
- SABIO-RK 12361: H2O + Quercetin 3-O-glucoside = D-Glucose + Quercetin
